4-Hydroxyphenylacetaldehyde (cpd02361) in ModelSEED biochemistry

formula C8H8O2, charge 0, mass 136.0; SMILES O=CCc1ccc(O)cc1; InChIKey IPRPPFIAVHPVJH-UHFFFAOYSA-N

Synonyms: (4-hydroxyphenyl)acetaldehyde; 2-(4-Hydroxyphenyl)acetaldehyde; HPAL; p-Hydroxyphenylacetaldehyde; pOH-Ph-CH2CHO

KEGG C03765; MetaCyc HYDRPHENYLAC-CPD; ChEBI 15621; BiGG 4hoxpacd

Formed in:
- H2O + O2 + Tyramine => NH3 + H2O2 + 4-Hydroxyphenylacetaldehyde (rxn01715, EC 1.4.3.21, 1.4.3.4)
- H+ + p-hydroxyphenylpyruvate => CO2 + 4-Hydroxyphenylacetaldehyde (rxn02396, EC 4.1.1.80)
- Octopamine => NH3 + 4-Hydroxyphenylacetaldehyde (rxn02411, EC 4.2.1.87)
- 1-(4-Hydroxyphenyl)-2-(methylamino)ethanol => Methanamine + 4-Hydroxyphenylacetaldehyde (rxn02412, EC 4.2.1.88)
- NAD + Tyrosol <=> NADH + H+ + 4-Hydroxyphenylacetaldehyde (rxn02996, EC 1.1.1.1, 1.1.1.90)
- 4-Hydroxyphenylacetaldehyde [inside] <=> 4-Hydroxyphenylacetaldehyde [outside] (rxn08006)
- (-)-Sympatol => Methanamine + 4-Hydroxyphenylacetaldehyde (rxn15403, EC 4.2.1.88)
- Tyramine => 4-Hydroxyphenylacetaldehyde (rxn24117)
- H2O + Tyramine + Acceptor <=> NH3 + 4-Hydroxyphenylacetaldehyde + Donor-H2 (rxn42786, EC 1.4.99.-)
- H2O + O2 + H+ + L-Tyrosine => CO2 + NH3 + H2O2 + 4-Hydroxyphenylacetaldehyde (rxn47087, EC 4.1.1.108)
- H2O + Tyramine + 2 Oxidized azurin <=> NH3 + 2 H+ + 4-Hydroxyphenylacetaldehyde + 2 Reduced azurin (rxn54226)
Consumed in:
- H2O + NAD + 4-Hydroxyphenylacetaldehyde => NADH + 2 H+ + 4-Hydroxyphenylacetate (rxn01943, EC 1.2.1.29, 1.2.1.5)
- H2O + NADP + 4-Hydroxyphenylacetaldehyde => NADPH + 2 H+ + 4-Hydroxyphenylacetate (rxn01944, EC 1.2.1.5)
- Dopamine + 4-Hydroxyphenylacetaldehyde => H2O + (S)-Norcoclaurine (rxn02997, EC 4.2.1.78)
- Dopamine + 4-Hydroxyphenylacetaldehyde => H2O + Norcoclaurine (rxn27097, EC 4.2.1.78)
- Methanamine + 4-Hydroxyphenylacetaldehyde => H2O + 4-[(2Z)-2-(methylimino)ethyl]phenol (rxn43180)
- NH3 + 4-Hydroxyphenylacetaldehyde => H2O + 4-(2-iminoethyl)phenol (rxn48167)